Methylprednisolone acetate (JAN/USP)
KEGG drug D00979
Also called: Depo-medrol (TN)

Properties
  Formula: C24H32O6
  Exact mass: 416.2199
  Mol weight: 416.51

Efficacy
  Anti-inflammatory, Glucocorticoid receptor agonist

Diseases
  Asthma
  Atopic dermatitis
  Contact dermatitis
  Seasonal or perennial allergic rhinitis
  Bullous dermatitis herpetiformis
  Mcosis fungoides
  Pemphigus
  Stevens-Johnson syndrome
  Congenital adrenal hyperplasia
  Ulcerative colitis
  Acquired (autoimmune) hemolytic anemia
  Diamond blackfan anemia
  Multiple sclerosis
  Temporal arteritis
  Pulmonary tuberculosis
  Ankylosing spondylitis
  Psoriatic arthritis
  Rheumatoid arthritis
  Juvenile rheumatoid arthritis
  Dermatomyositis and polymyositis
  Systemic lupus erythematosus
  Discoid lupus erythematosus
  Lichen planus

Targets
  NR3C1 (GR)

Pathways of the targets
  Neuroactive ligand-receptor interaction (hsa04080)

Metabolism
  Enzyme: CYP3A4

Class
  Anti-inflammatory
  DG01955  Corticosteroid
  DG02068  Glucocorticoid
  Dermatological agent
  DG03243  Atopic dermatitis agent
  Metabolizing enzyme substrate
  DG01633  CYP3A/CYP3A4 substrate
  DG02913  CYP3A4 substrate

Products
  METHYLPREDNISOLONE ACETATE (A-S Medication Solutions), METHYLPREDNISOLONE ACETATE (A-S Medication Solutions), METHYLPREDNISOLONE ACETATE (Amneal Pharmaceuticals LLC), METHYLPREDNISOLONE ACETATE (Amneal Pharmaceuticals LLC), METHYLPREDNISOLONE ACETATE (Amneal Pharmaceuticals LLC), METHYLPREDNISOLONE ACETATE (Amneal Pharmaceuticals NY LLC), METHYLPREDNISOLONE ACETATE (Endo USA), METHYLPREDNISOLONE ACETATE (Eugia US LLC), METHYLPREDNISOLONE ACETATE (Sagent Pharmaceuticals), METHYLPREDNISOLONE ACETATE (Sandoz), METHYLPREDNISOLONE ACETATE (Sportpharm)

Classification
  Anatomical Therapeutic Chemical (ATC) classification > D DERMATOLOGICALS > D07 CORTICOSTEROIDS, DERMATOLOGICAL PREPARATIONS > D07A CORTICOSTEROIDS, PLAIN > D07AA Corticosteroids, weak (group I) > D07AA01 Methylprednisolone
  Anatomical Therapeutic Chemical (ATC) classification > D DERMATOLOGICALS > D10 ANTI-ACNE PREPARATIONS > D10A ANTI-ACNE PREPARATIONS FOR TOPICAL USE > D10AA Corticosteroids, combinations for treatment of acne > D10AA02 Methylprednisolone
  Anatomical Therapeutic Chemical (ATC) classification > H SYSTEMIC HORMONAL PREPARATIONS, EXCL. SEX HORMONES AND INSULINS > H02 CORTICOSTEROIDS FOR SYSTEMIC USE > H02A CORTICOSTEROIDS FOR SYSTEMIC USE, PLAIN > H02AB Glucocorticoids > H02AB04 Methylprednisolone
  USP drug classification > Dermatological Agents > Dermatitis and Pruitus Agents > Glucocorticoids, High Potency > Methylprednisolone
  USP drug classification > Hormonal Agents, Stimulant/Replacement/Modifying (Adrenal) > Methylprednisolone
  USP drug classification > Inflammatory Bowel Disease Agents > Glucocorticoids > Methylprednisolone
  Therapeutic category of drugs in Japan > 2  Agents affecting individual organs > 24  Hormones > 245  Adrenal hormone preparations > 2456  Prednisolones
  Drug groups > Anti-inflammatory > DG01955  Corticosteroid > DG02068  Glucocorticoid > DG00410  Methylprednisolone
  Drug groups > Dermatological agent > DG03243  Atopic dermatitis agent
  Drug groups > Metabolizing enzyme substrate > DG01633  CYP3A/CYP3A4 substrate > DG02913  CYP3A4 substrate > DG00410  Methylprednisolone
  Drug classes > Anti-inflammatory > DG01955  Corticosteroid
  Drug classes > Dermatological agent > DG03243  Atopic dermatitis agent
  Target-based classification of drugs > Nuclear receptors > Estrogen like receptors > 3-Ketosteroid receptor > NR3C1 (GR)
  Drug metabolizing enzymes and transporters [br08309.html] > Drug metabolizing enzymes

Comment
  Same as: C08179
  Therapeutic category: 2456
  ATC code: D07AA01 D10AA02 H02AB04
  Chemical structure group: DG00410
  Product (DG00410): D00407<JP/US> D00751<JP/US> D00979<JP/US>

Cross-references
  CAS: 53-36-1
  PubChem: 7848042
  ChEBI: 6889
  LigandBox: D00979
  NIKKAJI: J4.144K
